EC 1.3.1.43: arogenate dehydrogenase (BRENDA)
Reaction: L-arogenate + NAD+ = L-tyrosine + NADH + CO2
Class: Oxidoreductases > Acting on the CH-CH group of donors > With NAD+ or NADP+ as acceptor
Synonyms: ADH, arogenate dehydrogenase, arogenic dehydrogenase, cyclohexadienyl dehydrogenase, dehydrogenase, pretyrosine, pretyrosine dehydrogenase, zmAroDH-1, zmAroDH-2, zmAroDH-3
KEGG pathways: Biosynthesis of secondary metabolites; Phenylalanine, tyrosine and tryptophan biosynthesis
MetaCyc pathways: L-tyrosine biosynthesis II; L-tyrosine biosynthesis III
BRENDA pathways: tyrosine metabolism

Protein in Pseudomonas stutzeri: JM300 [Xie 2000]
Reaction and mechanism in Pseudomonas stutzeri: L-arogenate + NAD+ = L-tyrosine + NADH + CO2 + H+ (TyrA dehydrogenase superfamily) [Xie 2000]; L-arogenate + NAD+ = L-tyrosine + NADH + CO2 + H+ (substrate binding and inhibitory mechanism) [Xie 2000]
Natural substrates and products in Pseudomonas stutzeri: L-arogenate + NAD+ -> L-tyrosine + NADH + CO2 [Xie 2000]
Substrates and products in Pseudomonas stutzeri: L-arogenate + NAD(P)+ -> L-tyrosine + NAD(P)H + CO2 [Xie 2000]; activity with prephenate and L-arogenate is unseparable during purification, thus cyclohexadienyl dehydrogenase activity [Xie 2000]; prephenate + NAD(P)+ -> ? [Xie 2000]
Cofactors in Pseudomonas stutzeri: NAD+ (only weak activity with NADP+, 0.25% of activity with NAD+) [Xie 2000]
Inhibitors (-) in Pseudomonas stutzeri: 3,4-dihydroxyphenylalanine (slight inhibition) [Xie 2000]; 4-amino-L-phenylalanine [Xie 2000]; 4-hydroxybenzoate [Xie 2000]; 4-hydroxyphenylacetate [Xie 2000]; 4-hydroxyphenylpyruvate [Xie 2000]; D-tyrosine [Xie 2000]; DL-4-hydroxyphenyllactate [Xie 2000]; L-phenylalanine (slight inhibition) [Xie 2000]; L-tyrosine (competitive inhibition) [Xie 2000]; m-Fluoro-DL-tyrosine [Xie 2000]; no inhibition with phenyllactate and benzoate [Xie 2000]; phenol [Xie 2000]; phenylpyruvate (no inhibition) [Xie 2000]
Ki in Pseudomonas stutzeri: 0.23 mM for 4-hydroxylphenylpyruvate [Xie 2000]; 0.26 mM for L-tyrosine (competitive inhibition) [Xie 2000]
KM in Pseudomonas stutzeri: 0.07 mM for prephenate [Xie 2000]; 0.14 mM for NAD+ [Xie 2000]; 0.56 mM for L-arogenate [Xie 2000]
Subunits in Pseudomonas stutzeri: dimer (2 * 33000, recombinant His-tagged protein, forms a tetramer at high protein concentration, SDS-PAGE) [Xie 2000]
Molecular weight in Pseudomonas stutzeri: 33000 Da (2 * 33000, recombinant His-tagged protein, forms a tetramer at high protein concentration, SDS-PAGE) [Xie 2000]; 66000 Da (dimer, gel filtration) [Xie 2000]
pH optimum in Pseudomonas stutzeri: 7.1 [Xie 2000]
pH range in Pseudomonas stutzeri: 6-8 [Xie 2000]
Temperature optimum in Pseudomonas stutzeri: 25 °C (assay at) [Xie 2000]
Cloning in Pseudomonas stutzeri: tyrAc gene, sequence analysis, overexpression of His-tagged protein in Escherichia coli [Xie 2000]
Purification in Pseudomonas stutzeri: recombinant His-tagged protein from Escherichia coli [Xie 2000]
Names used in Pseudomonas stutzeri: cyclohexadienyl dehydrogenase [Xie 2000]

Protein in Phenylobacterium immobile: studied in [Lingens 1987, Mayer 1985]
Natural substrates and products in Phenylobacterium immobile: L-arogenate + NAD+ -> L-tyrosine + NADH + CO2 [Lingens 1987]; L-arogenate + NAD+ -> L-tyrosine + NADH + CO2 (i.e. 3-(1-carboxy-4-hydroxycyclohexa-2,5-dien-1-yl)-L-alanine, final biosynthetic step to tyrosine) [Mayer 1985]
Substrates and products in Phenylobacterium immobile: L-arogenate + NAD(P)+ -> L-tyrosine + NAD(P)H + CO2 [Lingens 1987]; highly specific for arogenate [Lingens 1987, Mayer 1985]; prephenate + NAD(P)+ -> ? (not prephenate) [Lingens 1987]; L-arogenate + NAD(P)+ -> L-tyrosine + NAD(P)H + CO2 (i.e. 3-(1-carboxy-4-hydroxycyclohexa-2,5-dien-1-yl)-L-alanine) [Mayer 1985]
Cofactors in Phenylobacterium immobile: NAD+ [Mayer 1985]
Inhibitors (-) in Phenylobacterium immobile: prephenate [Lingens 1987]; prephenate (competitive inhibition) [Mayer 1985]
KM in Phenylobacterium immobile: 0.02 mM for NAD+ [Lingens 1987, Mayer 1985]; 0.91 mM for L-arogenate [Lingens 1987]; 0.09 mM for L-arogenate [Mayer 1985]
Specific activity in Phenylobacterium immobile: 95.5 µmol/min/mg [Lingens 1987, Mayer 1985]
Subunits in Phenylobacterium immobile: dimer (2 * 37700, SDS-PAGE) [Lingens 1987]; dimer (2 * 38400, SDS-PAGE) [Mayer 1985]
Molecular weight in Phenylobacterium immobile: 37700 Da (2 * 37700, SDS-PAGE) [Lingens 1987]; 61700 Da (gel filtration) [Lingens 1987]; 38400 Da (2 * 38400, SDS-PAGE) [Mayer 1985]; 69000 Da (gel electrophoresis after cross-linking with dimethylsuberimidate) [Mayer 1985]
pH optimum in Phenylobacterium immobile: 9.5 [Lingens 1987, Mayer 1985]

Protein in Actinoplanes missouriensis: studied in [Hund 1987, Hund 1989]
Natural substrates and products in Actinoplanes missouriensis: L-arogenate + NAD+ -> L-tyrosine + NADH + CO2 [Hund 1987, Hund 1989]
Substrates and products in Actinoplanes missouriensis: L-arogenate + NAD(P)+ -> L-tyrosine + NAD(P)H + CO2 [Hund 1987]; L-arogenate + NAD(P)+ -> L-tyrosine + NAD(P)H + CO2 (i.e. 3-(1-carboxy-4-hydroxycyclohexa-2,5-dien-1-yl)-L-alanine) [Hund 1989]
Cofactors in Actinoplanes missouriensis: NAD+ [Hund 1987]; NAD+ (specific for) [Hund 1989]
Inhibitors (-) in Actinoplanes missouriensis: L-tyrosine (no inhibition) [Hund 1987, Hund 1989]; prephenate (no inhibition) [Hund 1989]
KM in Actinoplanes missouriensis: 0.15 mM for L-arogenate [Hund 1989]; 0.2 mM for NAD+ [Hund 1989]
Specific activity in Actinoplanes missouriensis: 0.4 µmol/min/mg [Hund 1987]
Subunits in Actinoplanes missouriensis: dimer (2 * 36000, SDS-PAGE) [Hund 1989]
Molecular weight in Actinoplanes missouriensis: 36000 Da (2 * 36000, SDS-PAGE) [Hund 1989]; 68000 Da (gel filtration) [Hund 1989]
pH optimum in Actinoplanes missouriensis: 9.5 [Hund 1989]
pH range in Actinoplanes missouriensis: 6-9.5 [Hund 1989]
Thermal stability in Actinoplanes missouriensis: 4 °C (7 days, 90% loss of activity) [Hund 1989]
Stability in Actinoplanes missouriensis: unstable in absence of glycerol [Hund 1989]
Storage in Actinoplanes missouriensis: -20°C [Hund 1989]
Purification in Actinoplanes missouriensis: partial [Hund 1987]

Protein in Zea mays: corn [Byng 1981]; studied in [Holding 2010]
Natural substrates and products in Zea mays: L-arogenate + NAD+ -> L-tyrosine + NADH + CO2 [Byng 1981]
Substrates and products in Zea mays: L-arogenate + NAD(P)+ -> L-tyrosine + NAD(P)H + CO2 [Byng 1981]
Cofactors in Zea mays: NAD+ [Byng 1981]
Inhibitors (-) in Zea mays: L-tyrosine (competitive inhibition) [Byng 1981]
KM in Zea mays: 0.057 mM for NAD+ [Byng 1981]; 0.3 mM for L-arogenate [Byng 1981]
Function in Zea mays: malfunction (a maize opaque endosperm mutant (mto140), which shows retarded vegetative growth, is described. The opaque phenotype co-segregates with a mutator transposon insertion in an arogenate dehydrogenase gene (zmAroDH-1). Mto140/arodh-1 seeds show a general reduction in zein storage protein accumulation and an elevated lysine phenotype typical of other opaque endosperm mutants) [Holding 2010]; malfunction (a mutator insertion at an equivalent position in AroDH-3, the most closely related family member to AroDH-1, is associated with opaque endosperm and stunted vegetative growth phenotypes) [Holding 2010]
Source tissue in Zea mays: root [Byng 1981]; embryo [Holding 2010]; endosperm [Holding 2010]; leaf [Holding 2010]
Cloning in Zea mays: expressed in Escherichia coli [Holding 2010]
Purification in Zea mays: partial [Byng 1981]
Names used in Zea mays: arogenate dehydrogenase [Holding 2010]; zmAroDH-1 [Holding 2010]; zmAroDH-2 [Holding 2010]; zmAroDH-3 [Holding 2010]

Protein in Zymomonas mobilis: studied in [Zhao 1993]
Reaction and mechanism in Zymomonas mobilis: L-arogenate + NAD+ = L-tyrosine + NADH + CO2 + H+ (substrate binding motif) [Zhao 1993]
Natural substrates and products in Zymomonas mobilis: L-arogenate + NAD+ -> L-tyrosine + NADH + CO2 [Zhao 1993]; prephenate + NAD+ -> ? [Zhao 1993]
Substrates and products in Zymomonas mobilis: L-arogenate + NAD(P)+ -> L-tyrosine + NAD(P)H + CO2 [Zhao 1993]; prephenate and L-arogenate dehydrogenase activity on one single protein, termed cyclohexadienyl dehydrogenase [Zhao 1993]; prephenate + NAD(P)+ -> ? [Zhao 1993]
Cofactors in Zymomonas mobilis: NAD+ [Zhao 1993]
Inhibitors (-) in Zymomonas mobilis: L-tyrosine (no inhibition) [Zhao 1993]
KM in Zymomonas mobilis: 0.09 mM for NAD+ [Zhao 1993]; 0.18 mM for L-arogenate [Zhao 1993]; 0.25 mM for prephenate [Zhao 1993]
Specific activity in Zymomonas mobilis: 3.1 µmol/min/mg (purified enzyme, substrate prephenate) [Zhao 1993]; 8.825 µmol/min/mg (purified enzyme, substrate L-arogenate) [Zhao 1993]
Subunits in Zymomonas mobilis: ? * 32000, sequence determination and SDS-PAGE [Zhao 1993]
Molecular weight in Zymomonas mobilis: 32000 Da (? * 32000, sequence determination and SDS-PAGE) [Zhao 1993]
Cloning in Zymomonas mobilis: tyrc gene, sequence analysis, expression in Escherichia coli [Zhao 1993]
Purification in Zymomonas mobilis: recombinant from Escherichia coli [Zhao 1993]
Names used in Zymomonas mobilis: cyclohexadienyl dehydrogenase [Zhao 1993]

Protein in Pseudomonas aeruginosa: studied in [Xia 1990]
Natural substrates and products in Pseudomonas aeruginosa: L-arogenate + NAD+ -> L-tyrosine + NADH + CO2 [Xia 1990]
Substrates and products in Pseudomonas aeruginosa: L-arogenate + NAD(P)+ -> L-tyrosine + NAD(P)H + CO2 [Xia 1990]; activity with prephenate and L-arogenate is unseparable during purification, thus cyclohexadienyl dehydrogenase activity [Xia 1990]; prephenate + NAD(P)+ -> ? [Xia 1990]
Cofactors in Pseudomonas aeruginosa: NAD+ [Xia 1990]
Inhibitors (-) in Pseudomonas aeruginosa: L-tyrosine (competitive inhibition) [Xia 1990]
Ki in Pseudomonas aeruginosa: 0.05 mM for L-tyrosine (with L-arogenate as variable substrate, competitive inhibition) [Xia 1990]; 0.06 mM for L-tyrosine (with prephenate as variable substrate, competitive inhibition) [Xia 1990]
KM in Pseudomonas aeruginosa: 0.07 mM for prephenate [Xia 1990]; 0.17 mM for L-arogenate [Xia 1990]; 0.25 mM for NAD+ [Xia 1990]
Subunits in Pseudomonas aeruginosa: hexamer (6 * 25500, SDS-PAGE) [Xia 1990]
Molecular weight in Pseudomonas aeruginosa: 25500 Da (6 * 25500, SDS-PAGE) [Xia 1990]; 150000 Da (gel filtration) [Xia 1990]
Names used in Pseudomonas aeruginosa: cyclohexadienyl dehydrogenase [Xia 1990]

Protein in Neisseria gonorrhoeae: ATCC 27630 and isolated HGH 154 [Berry 1987]
Natural substrates and products in Neisseria gonorrhoeae: L-arogenate + NAD+ -> L-tyrosine + NADH + CO2 [Berry 1987]
Substrates and products in Neisseria gonorrhoeae: L-arogenate + NAD(P)+ -> L-tyrosine + NAD(P)H + CO2 [Berry 1987]; prephenate + NAD(P)+ -> ? [Berry 1987]
Cofactors in Neisseria gonorrhoeae: NAD+ [Berry 1987]
Inhibitors (-) in Neisseria gonorrhoeae: 4-hydroxyphenylpyruvate [Berry 1987]; L-tyrosine (no inhibition) [Berry 1987]; phenylpyruvate [Berry 1987]; prephenate (no inhibition) [Berry 1987]
Specific activity in Neisseria gonorrhoeae: 0.0017 µmol/min/mg (ATCC 27360) [Berry 1987]; 0.0058 µmol/min/mg (HGH 154) [Berry 1987]

Protein in Streptomyces phaeochromogenes: studied in [Keller 1985]
Natural substrates and products in Streptomyces phaeochromogenes: L-arogenate + NAD+ -> L-tyrosine + NADH + CO2 [Keller 1985]
Substrates and products in Streptomyces phaeochromogenes: L-arogenate + NAD(P)+ -> L-tyrosine + NAD(P)H + CO2 [Keller 1985]
Cofactors in Streptomyces phaeochromogenes: NAD+ (specific for) [Keller 1985]
KM in Streptomyces phaeochromogenes: 0.01 mM for NAD+ [Keller 1985]; 0.1 mM for L-arogenate [Keller 1985]
Specific activity in Streptomyces phaeochromogenes: 18.8 µmol/min/mg (purified enzyme) [Keller 1985]
Subunits in Streptomyces phaeochromogenes: dimer (2 * 28100, SDS-PAGE) [Keller 1985]
Molecular weight in Streptomyces phaeochromogenes: 28100 Da (2 * 28100, SDS-PAGE) [Keller 1985]; 66300 Da (gel filtration) [Keller 1985]

Protein in Pseudomonas flexibilis: studied in [Ahmad 1987]
Natural substrates and products in Pseudomonas flexibilis: L-arogenate + NAD+ -> L-tyrosine + NADH + CO2 [Ahmad 1987]
Substrates and products in Pseudomonas flexibilis: L-arogenate + NAD(P)+ -> L-tyrosine + NAD(P)H + CO2 [Ahmad 1987]
Cofactors in Pseudomonas flexibilis: NAD+ [Ahmad 1987]
Inhibitors (-) in Pseudomonas flexibilis: L-tyrosine (competitive inhibition) [Ahmad 1987]
Ki in Pseudomonas flexibilis: 0.016 mM for L-tyrosine (competitive inhibition) [Ahmad 1987]
KM in Pseudomonas flexibilis: 0.41 mM for NAD+ [Ahmad 1987]; 0.66 mM for L-arogenate [Ahmad 1987]
Temperature optimum in Pseudomonas flexibilis: 37 °C (assay at) [Ahmad 1987]

Protein in Actinoplanes auranticolor / Actinoplanes philippinensis: studied in [Hund 1987]
Natural substrates and products in Actinoplanes auranticolor / Actinoplanes philippinensis: L-arogenate + NAD+ -> L-tyrosine + NADH + CO2 [Hund 1987]
Substrates and products in Actinoplanes auranticolor / Actinoplanes philippinensis: L-arogenate + NAD(P)+ -> L-tyrosine + NAD(P)H + CO2 [Hund 1987]
Cofactors in Actinoplanes auranticolor / Actinoplanes philippinensis: NAD+ [Hund 1987]
Activators (+) in Actinoplanes auranticolor / Actinoplanes philippinensis: L-tyrosine (slightly enhancing the activity) [Hund 1987]
Inhibitors (-) in Actinoplanes auranticolor / Actinoplanes philippinensis: L-tyrosine (no inhibition) [Hund 1987]
Specific activity in Actinoplanes auranticolor / Actinoplanes philippinensis: 0.4 µmol/min/mg [Hund 1987]
Purification in Actinoplanes auranticolor / Actinoplanes philippinensis: partial [Hund 1987]

Protein in Actinoplanes campanulatus: studied in [Hund 1987]
Natural substrates and products in Actinoplanes campanulatus: L-arogenate + NAD+ -> L-tyrosine + NADH + CO2 [Hund 1987]
Substrates and products in Actinoplanes campanulatus: L-arogenate + NAD(P)+ -> L-tyrosine + NAD(P)H + CO2 [Hund 1987]
Cofactors in Actinoplanes campanulatus: NAD+ [Hund 1987]
Activators (+) in Actinoplanes campanulatus: L-tyrosine (slightly enhancing the activity) [Hund 1987]
Inhibitors (-) in Actinoplanes campanulatus: L-tyrosine (no inhibition) [Hund 1987]
Specific activity in Actinoplanes campanulatus: 0.739 µmol/min/mg [Hund 1987]
Purification in Actinoplanes campanulatus: partial [Hund 1987]

Protein in Dactylosporangium thailandense: studied in [Hund 1987]
Natural substrates and products in Dactylosporangium thailandense: L-arogenate + NAD+ -> L-tyrosine + NADH + CO2 [Hund 1987]
Substrates and products in Dactylosporangium thailandense: L-arogenate + NAD(P)+ -> L-tyrosine + NAD(P)H + CO2 [Hund 1987]
Cofactors in Dactylosporangium thailandense: NAD+ [Hund 1987]
Activators (+) in Dactylosporangium thailandense: L-tyrosine (slightly enhancing the activity) [Hund 1987]
Inhibitors (-) in Dactylosporangium thailandense: L-tyrosine (no inhibition) [Hund 1987]
Specific activity in Dactylosporangium thailandense: 0.314 µmol/min/mg [Hund 1987]
Purification in Dactylosporangium thailandense: partial [Hund 1987]

Protein in Pilimelia terevasa: studied in [Hund 1987]
Natural substrates and products in Pilimelia terevasa: L-arogenate + NAD+ -> L-tyrosine + NADH + CO2 [Hund 1987]
Substrates and products in Pilimelia terevasa: L-arogenate + NAD(P)+ -> L-tyrosine + NAD(P)H + CO2 [Hund 1987]
Cofactors in Pilimelia terevasa: NAD+ [Hund 1987]
Activators (+) in Pilimelia terevasa: L-tyrosine (slightly enhancing the activity) [Hund 1987]
Inhibitors (-) in Pilimelia terevasa: L-tyrosine (no inhibition) [Hund 1987]
Specific activity in Pilimelia terevasa: 0.287 µmol/min/mg [Hund 1987]
Purification in Pilimelia terevasa: partial [Hund 1987]

Protein in Planobispora longispora: studied in [Hund 1987]
Natural substrates and products in Planobispora longispora: L-arogenate + NAD+ -> L-tyrosine + NADH + CO2 [Hund 1987]
Substrates and products in Planobispora longispora: L-arogenate + NAD(P)+ -> L-tyrosine + NAD(P)H + CO2 [Hund 1987]
Cofactors in Planobispora longispora: NAD+ [Hund 1987]
Activators (+) in Planobispora longispora: L-tyrosine (slightly enhancing the activity) [Hund 1987]
Inhibitors (-) in Planobispora longispora: L-tyrosine (no inhibition) [Hund 1987]
Specific activity in Planobispora longispora: 1.233 µmol/min/mg [Hund 1987]
Purification in Planobispora longispora: partial [Hund 1987]

Protein in Spirillospora albida: studied in [Hund 1987]
Natural substrates and products in Spirillospora albida: L-arogenate + NAD+ -> L-tyrosine + NADH + CO2 [Hund 1987]
Substrates and products in Spirillospora albida: L-arogenate + NAD(P)+ -> L-tyrosine + NAD(P)H + CO2 [Hund 1987]
Cofactors in Spirillospora albida: NAD+ [Hund 1987]
Activators (+) in Spirillospora albida: L-tyrosine (slightly enhancing the activity) [Hund 1987]
Inhibitors (-) in Spirillospora albida: L-tyrosine (no inhibition) [Hund 1987]
Specific activity in Spirillospora albida: 0.695 µmol/min/mg [Hund 1987]
Purification in Spirillospora albida: partial [Hund 1987]

Protein in Actinomadura citrea: studied in [Hund 1987]
Natural substrates and products in Actinomadura citrea: L-arogenate + NAD+ -> L-tyrosine + NADH + CO2 [Hund 1987]
Substrates and products in Actinomadura citrea: L-arogenate + NAD(P)+ -> L-tyrosine + NAD(P)H + CO2 [Hund 1987]
Cofactors in Actinomadura citrea: NAD+ [Hund 1987]
Inhibitors (-) in Actinomadura citrea: L-tyrosine (no inhibition) [Hund 1987]
Specific activity in Actinomadura citrea: 0.0095 µmol/min/mg [Hund 1987]
Purification in Actinomadura citrea: partial [Hund 1987]

Protein in Micromonospora echinospora: studied in [Hund 1987]
Natural substrates and products in Micromonospora echinospora: L-arogenate + NAD+ -> L-tyrosine + NADH + CO2 [Hund 1987]
Substrates and products in Micromonospora echinospora: L-arogenate + NAD(P)+ -> L-tyrosine + NAD(P)H + CO2 [Hund 1987]
Cofactors in Micromonospora echinospora: NAD+ [Hund 1987]
Inhibitors (-) in Micromonospora echinospora: L-tyrosine (no inhibition) [Hund 1987]
Specific activity in Micromonospora echinospora: 0.005 µmol/min/mg [Hund 1987]
Purification in Micromonospora echinospora: partial [Hund 1987]

Protein in Streptomyces anthocyanicus: studied in [Hund 1987]
Natural substrates and products in Streptomyces anthocyanicus: L-arogenate + NAD+ -> L-tyrosine + NADH + CO2 [Hund 1987]
Substrates and products in Streptomyces anthocyanicus: L-arogenate + NAD(P)+ -> L-tyrosine + NAD(P)H + CO2 [Hund 1987]
Cofactors in Streptomyces anthocyanicus: NAD+ [Hund 1987]
Inhibitors (-) in Streptomyces anthocyanicus: L-tyrosine (no inhibition) [Hund 1987]
Specific activity in Streptomyces anthocyanicus: 0.3 µmol/min/mg [Hund 1987]
Purification in Streptomyces anthocyanicus: partial [Hund 1987]

Protein in Streptosporangium roseum: studied in [Hund 1987]
Natural substrates and products in Streptosporangium roseum: L-arogenate + NAD+ -> L-tyrosine + NADH + CO2 [Hund 1987]
Substrates and products in Streptosporangium roseum: L-arogenate + NAD(P)+ -> L-tyrosine + NAD(P)H + CO2 [Hund 1987]
Cofactors in Streptosporangium roseum: NAD+ [Hund 1987]
Inhibitors (-) in Streptosporangium roseum: L-tyrosine (no inhibition) [Hund 1987]
Specific activity in Streptosporangium roseum: 0.021 µmol/min/mg [Hund 1987]
Purification in Streptosporangium roseum: partial [Hund 1987]

Protein in Planomonospora venezuelensis: studied in [Hund 1987]
Natural substrates and products in Planomonospora venezuelensis: L-arogenate + NAD+ -> L-tyrosine + NADH + CO2 [Hund 1987]
Substrates and products in Planomonospora venezuelensis: L-arogenate + NAD(P)+ -> L-tyrosine + NAD(P)H + CO2 [Hund 1987]
Activators (+) in Planomonospora venezuelensis: L-tyrosine (slightly enhancing the activity) [Hund 1987]
Specific activity in Planomonospora venezuelensis: 0.93 µmol/min/mg [Hund 1987]
Purification in Planomonospora venezuelensis: partial [Hund 1987]

Protein in Synechocystis sp.: 29108 [Hall 1980]
Natural substrates and products in Synechocystis sp.: L-arogenate + NAD+ -> L-tyrosine + NADH + CO2 [Hall 1980]
Substrates and products in Synechocystis sp.: L-arogenate + NAD(P)+ -> L-tyrosine + NAD(P)H + CO2 [Hall 1980]
Inhibitors (-) in Synechocystis sp.: L-phenylalanine (growth inhibition) [Hall 1980]
Specific activity in Synechocystis sp.: 0.0083 µmol/min/mg [Hall 1980]
Variants in Synechocystis sp.: spontaneous mutant Phe r19, growth selection, reduced activity [Hall 1980]

Protein in [Brevibacterium] flavum: studied in [Fazel 1980]
Natural substrates and products in [Brevibacterium] flavum: L-arogenate + NAD+ -> L-tyrosine + NADH + CO2 (i.e. 3-(1-carboxy-4-hydroxycyclohexa-2,5-dien-1-yl)-L-alanine, final biosynthetic step to tyrosine) [Fazel 1980]
Substrates and products in [Brevibacterium] flavum: L-arogenate + NAD(P)+ -> L-tyrosine + NAD(P)H + CO2 [Fazel 1980]
Specific activity in [Brevibacterium] flavum: 0.0134 µmol/min/mg [Fazel 1980]
Variants in [Brevibacterium] flavum: spontaneous mutant tyrB2 without any activity [Fazel 1980]

Protein in Pseudomonas stutzeri JM300: JM300 [Xie 2000]
Natural substrates and products in Pseudomonas stutzeri JM300: L-arogenate + NAD+ -> L-tyrosine + NADH + CO2 [Xie 2000]
Substrates and products in Pseudomonas stutzeri JM300: L-arogenate + NAD(P)+ -> L-tyrosine + NAD(P)H + CO2 [Xie 2000]; activity with prephenate and L-arogenate is unseparable during purification, thus cyclohexadienyl dehydrogenase activity [Xie 2000]; prephenate + NAD(P)+ -> ? [Xie 2000]

Protein in Synechocystis sp. 29108: 29108 [Hall 1980]
Natural substrates and products in Synechocystis sp. 29108: L-arogenate + NAD+ -> L-tyrosine + NADH + CO2 [Hall 1980]
Substrates and products in Synechocystis sp. 29108: L-arogenate + NAD(P)+ -> L-tyrosine + NAD(P)H + CO2 [Hall 1980]

References:
[Berry 1987] Berry, A.; Jensen, R.A.; Hendry, A.T. Enzymic arrangement and allosteric regulation of the aromatic amino acid pathway in Neisseria gonorrhoeae (1987), Arch. Microbiol., 149, 87-94.
[Hund 1987] Hund, H.K.; Keller, B.; Lingens, F. Phenylalanine and tyrosine biosynthesis in sporeforming members of the order Actinomycetales (1987), Z. Naturforsch. C, 42, 387-393.
[Ahmad 1987] Ahmad, S.; Jensen, R.A. Evolution of the biochemical pathway for aromatic amino acid biosynthesis in Serpens flexibilis in relationship to its phylogenetic position (1987), Arch. Microbiol., 147, 8-12.
[Lingens 1987] Lingens, F.; Keller, E.; Keller, B. Arogenate dehydrogenase from Phenylobacterium immobile (1987), Methods Enzymol., 142, 513-518.
[Keller 1985] Keller, B.; Keller, E.; Lingens, F. Arogenate dehydrogenase from Streptomyces phaeochromogenes. Purification and properties (1985), Biol. Chem. Hoppe-Seyler, 366, 1063-1066.
[Mayer 1985] Mayer, E.; Waldner-Sander, S.; Keller, B.; Keller, E.; Lingens, F. Purification of arogenate dehydrogenase from Phenylobacterium immobile (1985), FEBS Lett., 179, 208-212.
[Hund 1989] Hund, H.K.; B. r, G.; Lingens, F. Purification and properties of arogenate dehydrogenase from Actinoplanes missouriensis (1989), Z. Naturforsch. C, 44, 797-801.
[Byng 1981] Byng, G.; Whitaker, R.; Flick, C.; Jensen, R.A. Enzymology of L-tyrosine biosynthesis in corn (Zea mays) (1981), Phytochemistry, 20, 1289-1292.
[Hall 1980] Hall, G.C.; Jensen, R.A. Enzymological basis for growth inhibition by L-phenylalanine in the cyanobacterium Synechocystis sp. 29108 (1980), J. Bacteriol., 144, 1034-1042.
[Fazel 1980] Fazel, A.M.; Bowen, J.R.; Jensen, R.A. Arogenate (pretyrosine) is an obligatory intermediate of L-tyrosine biosynthesis: confirmation in a microbial mutant (1980), Proc. Natl. Acad. Sci. USA, 77, 1270-1273.
[Xie 2000] Xie, G.; Bonner, C.A.; Jensen, R.A. Cyclohexadienyl dehydrogenase from Pseudomonas stutzeri exemplifies a widespread type of tyrosine-pathway dehydrogenase in the TyrA protein family (2000), Comp. Biochem. Physiol. C, 125, 65-83.
[Xia 1990] Xia, T.; Jensen, R.A. A single cyclohexadienyl dehydrogenase specifies the prephenate dehydrogenase and arogenate dehydrogenase components of the dual pathways to L-tyrosine in Pseudomonas aeruginosa (1990), J. Biol. Chem., 265, 20033-20036.
[Zhao 1993] Zhao, G.; Xia, T.; Ingram, L.O.; Jensen, R.A. An allosterically insensitive class of cyclohexadienyl dehydrogenase from Zymomonas mobilis (1993), Eur. J. Biochem., 212, 157-165.
[Holding 2010] Holding, D.; Meeley, R.; Hazebroek, J.; Selinger, D.; Gruis, F.; Jung, R.; Larkins, B. Identification and characterization of the maize arogenate dehydrogenase gene family (2010), J. Exp. Bot., 61, 3663-3673.